Regulated entity: FANCL
Type: protein
Organism: Homo sapiens
Identifier: Q9NW38
Protein name: E3 ubiquitin-protein ligase FANCL

Curated causal relations that act on it:
- UBE2T (Ubiquitin-conjugating enzyme E2 T) up-regulates the activity of FANCL by ubiquitination.
  Evidence (PMID 24389026; in vitro): Using the Fanconi Anemia pathway exclusive E3-E2 pair, FANCL-Ube2T, we report the atomic structure of the FANCL RING-Ube2T complex Our structural and biochemical analyses suggest that, in a cellular environment with multiple E2s present, FANCL will preferentially select Ube2T.
- Ub:E2 (complex: E2 conjugating enzyme, Ubiquitin) up-regulates the activity of FANCL by ubiquitination.
  Evidence (PMID 34199813; Homo sapiens): The ubiquitination process is mediated sequentially by three classes of enzymes consisting of a Ub-activating enzyme E1, a Ub-conjugating enzyme E2, and a Ub ligase E3. Ub is first activated by E1 in an adenosine 5′-triphosphate (ATP)-dependent manner t